Kinetic measurements of one enzymatic reaction
Microbacterium esteraromaticum: Xaa-Pro dipeptidase (EC 3.4.13.9), Q9WX55. Source: Cloning of a novel prolidase gene from Aureobacterium esteraromaticum (PMID 9989239).
  forward direction; recombinant; Km(Pro-Pro) 0.0035 M, kcat/Km(Pro-Pro) 3800 M^-1 s^-1, kcat 13.4 s^-1

Reaction: H2O + Pro-Pro <-> Proline (SABIO-RK)